Compound: 10beta,14beta-Dihydroxytaxa-4(20),11-dien-5alpha-yl acetate
KEGG compound C20151
Also called: 5alpha-Acetoxy-10beta,14beta-dihydroxytaxadiene

Properties
Formula: C22H34O4
Exact mass: 362.2457
Mol weight: 362.50

Reactions
Taxa-4(20),11(12)-dien-5alpha-acetoxy-10beta-ol + Oxygen + NADPH + H+ <=> 10beta,14beta-Dihydroxytaxa-4(20),11-dien-5alpha-yl acetate + NADP+ + H2O (R09867, EC 1.14.13.146)

Pathways
Diterpenoid biosynthesis (map00904)
Biosynthesis of secondary metabolites (map01110)

Cross-references
PubChem: 135626611
